7-cyano-7-deazaguanine biosynthesis in Yersinia pseudotuberculosis serotype O:1b (strain IP 31758)

Class: Purine metabolism

Member: 7-cyano-7-deazaguanine synthase, gene queC (YpsIP31758_3085), UniProt A7FLB7, EC 6.3.4.20
  7-carboxy-7-carbaguanine + NH4(+) + 2 ATP => 7-cyano-7-carbaguanine + 2 AMP + 2 diphosphate + 2 H(+) [RHEA:27982]
  7-carboxy-7-carbaguanine + ATP + H(+) => 7-carboxyadenylyl-7-carbaguanine + diphosphate [RHEA:85175]
  7-carboxyadenylyl-7-carbaguanine + NH4(+) => 7-amido-7-carbaguanine + AMP + 2 H(+) [RHEA:85179]
  7-amido-7-carbaguanine + ATP => 7-iminomethyladenylyl-7-carbaguanine + diphosphate [RHEA:85183]
  7-iminomethyladenylyl-7-carbaguanine => 7-cyano-7-carbaguanine + AMP + H(+) [RHEA:85187]
  Cofactors: Zn(2+)
  Function: Catalyzes the ATP-dependent conversion of 7-carboxy-7-deazaguanine (CDG) to 7-cyano-7-deazaguanine (preQ(0)).
  Evidence for the pathway: by sequence model
